YY1AP1 (YY1 associated protein 1)
Signalling relations curated in SPIKE. Organism: Homo sapiens.

Interacts with: ATXN1 (IP) [PMID 16713569]; MAPK14 (Y2H) [PMID 20936779]; EWSR1 (IP) [PMID 16189514, 16713569]